Pathway figure: Lignin p-Hydroxybenzoylation Is Negatively Correlated With Syringyl Units in Poplar
Paper: Lignin p-Hydroxybenzoylation Is Negatively Correlated With Syringyl Units in Poplar. Yaseen Mottiar, et al. Front Plant Sci. 2022;13:938083. PMC9355280, F3

Caption: Biosynthetic map depicting the metabolic relationship between the formation of p-hydroxybenzoate groups (blue) and the monolignols via the shikimate pathway (green), the aromatic amino acid pathway (AAA, yellow), and the phenylpropanoid pathway (purple). p-Coumaroyl-CoA is a common precursor that links syringyl lignin units and p-hydroxybenzoate groups in a metabolic trade-off. A significant negative correlation was observed between cell-wall-bound p-hydroxybenzoate (from 0.9 to 35 mg/g lignin) and syringyl lignin (62.8 to 79.2%) amongst 316 unrelated genotypes of Populus trichocarpa.
